Reaction catalysed:
- 5 isopentenyl diphosphate + (2E,6E)-farnesyl diphosphate = all-trans-octaprenyl diphosphate + 5 diphosphate
Rhea reactions: 5 isopentenyl diphosphate + (2E,6E)-farnesyl diphosphate = all-trans-octaprenyl diphosphate + 5 diphosphate (RHEA:27798)
Cofactors recorded on its proteins: Mg(2+) (3)

Swiss-Prot proteins (3 in 3 organisms):
- Escherichia coli (strain K12): ispB (P0AD57)
- Haemophilus influenzae (strain ATCC 51907 / DSM 11121 / KW20 / Rd): ispB (P44916)
- Shigella flexneri: ispB (P0AD58)

This is EC 2.5.1.90, all-trans-octaprenyl-diphosphate synthase.
Other names: octaprenyl pyrophosphate synthetase; terpenyl pyrophosphate synthetase; trans-heptaprenyltranstransferase; trans-prenyltransferase
Class: Transferases (EC 2.-.-.-) > Transferring alkyl or aryl groups, other than methyl groups (EC 2.5.-.-) > Transferring alkyl or aryl groups, other than methyl groups (EC 2.5.1.-)
Comments:
- This enzyme catalyzes the condensation reactions resulting in the formation of all-trans-octaprenyl diphosphate, the isoprenoid side chain of ubiquinone-8 and menaquinone-8.
- The enzyme adds five isopentenyl diphosphate molecules sequentially to farnesyl diphosphate with trans stereochemistry.
